Profiles of DEGs and DAMs in TCA cycle, insulin signaling pathway and Glycerophospholipid metabolism in response to diapause
Insights from the transcriptome and metabolome into the molecular basis of diapause in Leguminivora glycinivorella (Lepidoptera, Olethreutidae). Bingshuo Shi, et al. PLoS One. 2025;20(6). PMC12136294, F4

(PDK: pyruvate dehydrogenase kinase; AKT: RAC serine/threonine-protein kinase; GYS: glycogen [starch] synthase; G1P: Glucose-1-phosphate; G6P: Glucose-6-phosphate; TPS: trehalose-phosphate synthase; PGM: phosphoglucomutase; PC: pyruvate carboxylase; CS: citrate synthase; ACO: cytoplasmic aconitate hydratase; IDH: isocitrate dehydrogenase [NADP] cytoplasmic; OGDH: 2-oxoglutarate dehydrogenase; SDH: succinate dehydrogenase [ubiquinone] cytochrome; MDH: malate dehydrogenase)

Candidate Homo sapiens genes, from OCR of the figure and alias matching: OGDH, PC, CS
